Organism: Homo sapiens
Source: DisGeNet, disease

Members (3):
1. CDH23, MYO7A, USH1G

Category: USHER SYNDROME, TYPE IB (disorder)